Fatty acid biosynthesis pathway in camelina
Mining and identification of polyunsaturated fatty acid synthesis genes active during camelina seed development using 454 pyrosequencing. Fawei Wang, et al. BMC Plant Biol. 2015;15:147. PMC4470060, F7

Fatty acid biosynthesis pathway in camelina. Red rectangles indicate up-regulated genes and green rectangles indicate down-regulated genes. FabF: 3-oxoacyl-acyl-carrier-protein synthase (Unigene2854, Unigene1012); FabG: 3-ketoacy-acyl-carrier-protein reductase (Unigene1548, Unigene22671 and Unigene11546); FabI/FabK: enoyl-acyl-carrier-protein reductase (Unigene28695, Unigene19796); 6.4.1.2/6.3.4.14: Acetyl-CoA carboxylase (Unigene18620, Unigene28036); 1.14.192: Acyl-ACP desaturase (Unigene 3928, Unigene29065, Unigene3732 and Unigene28370)
